Left side:
- (2R)-2-methylbutanoyl-CoA [(R)-2-methylbutanoyl-CoA(4−)]: CHEBI:156439; formula C26H40N7O17P3S, charge -4; SMILES CC[C@@H](C)C(=O)SCCNC(=O)CCNC(=O)[C@H](O)C(C)(C)COP(=O)([O-])OP(=O)([O-])OC[C@H]1O[C@@H](n2cnc3c(N)ncnc32)[C@H](O)[C@@H]1OP(=O)([O-])[O-]
- oxidized [electron-transfer flavoprotein]: GENERIC:10685; reactive part FAD (CHEBI:57692)
- H(+) [hydron]: CHEBI:15378; formula H, charge 1; SMILES [H+]
Right side:
- ethylacryloyl-CoA [ethylacryloyl-CoA(4−)]: CHEBI:156440; formula C26H38N7O17P3S, charge -4; SMILES C=C(CC)C(=O)SCCNC(=O)CCNC(=O)[C@H](O)C(C)(C)COP(=O)([O-])OP(=O)([O-])OC[C@H]1O[C@@H](n2cnc3c(N)ncnc32)[C@H](O)[C@@H]1OP(=O)([O-])[O-]
- reduced [electron-transfer flavoprotein]: GENERIC:10686; reactive part FADH2 (CHEBI:58307)
Reaction SMILES (left to right): CC[C@@H](C)C(=O)SCCNC(=O)CCNC(=O)[C@H](O)C(C)(C)COP(=O)([O-])OP(=O)([O-])OC[C@H]1O[C@@H](N2C=NC3=C2N=CN=C3N)[C@H](O)[C@@H]1OP(=O)([O-])[O-].CC1=CC2=C(C=C1C)N(C[C@H](O)[C@H](O)[C@H](O)COP(=O)([O-])OP(=O)([O-])OC[C@H]1O[C@@H](N3C=NC4=C3N=CN=C4N)[C@H](O)[C@@H]1O)C1=NC(=O)[N-]C(=O)C1=N2.[H+]>>C=C(CC)C(=O)SCCNC(=O)CCNC(=O)[C@H](O)C(C)(C)COP(=O)([O-])OP(=O)([O-])OC[C@H]1O[C@@H](N2C=NC3=C2N=CN=C3N)[C@H](O)[C@@H]1OP(=O)([O-])[O-].CC1=CC2=C(C=C1C)N(C[C@H](O)[C@H](O)[C@H](O)COP(=O)([O-])OP(=O)([O-])OC[C@H]1O[C@@H](N3C=NC4=C3N=CN=C4N)[C@H](O)[C@@H]1O)C1=C(N2)C(=O)NC(=O)N1
Status: approved, chemically balanced.

Enzymes curated in Swiss-Prot (5 proteins, 5 organisms):
- Rattus norvegicus (Rat): Acadsb, Short/branched chain specific acyl-CoA dehydrogenase, mitochondrial (P70584; physiological direction left-to-right; experimental; PMID:6874697, PMID:8660691)
- Bos taurus (Bovine): ACADSB, Short/branched chain specific acyl-CoA dehydrogenase, mitochondrial (Q5EAD4; physiological direction left-to-right; by similarity)
- Homo sapiens (Human): ACADSB, Short/branched chain specific acyl-CoA dehydrogenase, mitochondrial (P45954; physiological direction left-to-right; by similarity)
- Mus musculus (Mouse): Acadsb, Short/branched chain specific acyl-CoA dehydrogenase, mitochondrial (Q9DBL1; physiological direction left-to-right; by similarity)
- Pongo abelii (Sumatran orangutan) (Pongo pygmaeus abelii): ACADSB, Short/branched chain specific acyl-CoA dehydrogenase, mitochondrial (Q5RF40; physiological direction left-to-right; by similarity)

Literature: PMID:8660691, PMID:6874697

These participants make up RHEA:65296: (2R)-2-methylbutanoyl-CoA + oxidized [electron-transfer flavoprotein] + H(+) = ethylacryloyl-CoA + reduced [electron-transfer flavoprotein]
